glidobactin, glidobactin B, glidobactin C biosynthetic gene cluster from [Polyangium] brachysporum (MIBiG BGC0000997)

Organism: [Polyangium] brachysporum (NCBI taxon 413882)
Biosynthetic class: NRPS, Type I; PKS
Locus: AM412319.1
Annotation: completeness unknown, quality questionable.

Compounds
- glidobactin: C27H44N4O6, 520.3261 Da; SMILES CCCCCCC/C=C/C=C/C(=O)N[C@@H]([C@@H](C)O)C(=O)N[C@H]1C[C@H](CCNC(=O)/C=C/[C@@H](NC1=O)C)O; database ids pubchem:6439229, pubchem:6505332
- glidobactin B: C29H46N4O6, 546.3417 Da; SMILES CCCCC/C=C/CC/C=C/C=C/C(=O)N[C@@H]([C@@H](C)O)C(=O)N[C@H]1C[C@H](CCNC(=O)/C=C\[C@@H](NC1=O)C)O
- glidobactin C: C29H48N4O6, 548.3574 Da; SMILES CCCCCCCCC/C=C/C=C/C(=O)N[C@@H]([C@@H](C)O)C(=O)N[C@H]1C[C@H](CCNC(=O)/C=C\[C@@H](NC1=O)C)O

Genes, in cluster order
- hutU (CAL80814.1; 562 aa, + strand): urocanase. EC 4.2.1.49
- hutH (CAL80815.1; 515 aa, + strand): histidine ammonia-lyase. EC 4.3.1.3
- hutG (CAL80816.1; 318 aa, + strand): formiminoglutamase. EC 3.5.3.8
- hutI (CAL80817.1; 408 aa, + strand): imidazolonepropionase. EC 3.5.2.7
- CAL80818.1 (706 aa, + strand): two-component hybrid sensor/regulator. predicted role: regulatory
- glbA (CAL80819.1; 337 aa, + strand): LysR-type regulator. predicted role: regulatory
- glbB (CAL80820.1; 286 aa, + strand): conserved protein
- glbC (CAL80821.1; 4181 aa, + strand): sylD-like NRPS/PKS. predicted role: biosynthetic; domain order Condensation_LCL - AMP-binding - PCP - Condensation_LCL - AMP-binding - PCP - PKS_KS(Hybrid-KS) - PKS_AT - PKS_DH2 - PKS_KR - PCP - Thioesterase
- glbD (CAL80822.1; 436 aa, + strand): major facilitator superfamily transporter. predicted role: transport
- glbE (CAL80823.1; 73 aa, + strand): MbtH-like protein. predicted role: biosynthetic, additional
- glbF (CAL80824.1; 1083 aa, + strand): NRPS module protein. predicted role: biosynthetic; domain order Condensation_Starter - AMP-binding - PCP
- glbG (CAL80825.1; 121 aa, + strand): ketosteroid isomerase-related protein. predicted role: biosynthetic, additional; domains PF07366
- glbH (CAL80826.1; 472 aa, + strand): 2-nitrodioxygenase-like
- CAL80827.1 (344 aa, + strand): LysR:LysR substrate binding domain. predicted role: regulatory
- CAL80828.1 (96 aa, + strand): conserved hypothetical protein
- CAL80829.1 (239 aa, - strand): hypothetical protein
- CAL80830.1 (278 aa, + strand): dehydrogenase-related protein. predicted role: biosynthetic, additional; domain order PKS_KR
- pacC (CAL80831.1; 170 aa, + strand): carboxymuconolactone decarboxylase. EC 4.1.1.44
- CAL80832.1 (322 aa, - strand): HTH AraC-type regulator. predicted role: regulatory

References: PMID 17564599